Pathway figure: Lysophosphatidic Acid Induces Interleukin-13 (IL-13) Receptor A2 Expression and Inhibits IL-13 Signaling in Primary Human Bronchial Epithelial Cells
Paper: Lysophosphatidic Acid Induces Interleukin-13 (IL-13) Receptor α2 Expression and Inhibits IL-13 Signaling in Primary Human Bronchial Epithelial Cells. Yutong Zhao, et al. J Biol Chem. ;282(14):10172-10179. PMC2659592, F7
Text mining of the figure suggests these Homo sapiens genes: LPA, IL13RA2, LUM, STAT6, PC, IL13RA1

Caption: Ligation of LPA to G protein-coupled LPA receptors results in IL-13Rα2 expression through activation of PLD and JNK/AP-1. Elevated IL-13Rα2 expression attenuated the IL-13- but not the IL-4-mediated STAT6 pathway. PA, phosphatidic acid; PC, phosphatidylcholine.
